CHF 4056
Homo sapiens, Comparative Toxicogenomics Database, MeSH C450419

CHF 4056 binds to protein:
- ESR1, ESR2 (PMID 11861784)
